Phosphoprotein (cpd11698) in ModelSEED biochemistry

KEGG C00562

Formed in:
- ATP + Protein <=> ADP + Phosphoprotein (rxn05781, EC 2.7.11.1, 2.7.11.10)
Consumed in:
- H2O + Phosphoprotein <=> Phosphate + Protein (rxn05782, EC 3.1.3.16)